Dopamine
Bos taurus, Comparative Toxicogenomics Database, MeSH D004298

Dopamine results in increased phosphorylation of protein:
- CREB1 (PMID 15725338)
